adra2db (ZFIN:ZDB-GENE-021010-5)
Organism: Danio rerio
Type: Gene Ontology causal activity model

Annotated activities:
- adra2db has alpha2-adrenergic receptor activity [PMID 12949138]
Other statements:
- adra2db (located in plasma membrane) [PMID 12949138]